Reaction catalysed:
- a 3beta-hydroxysteroid-4alpha-carboxylate + NADP(+) = a 3-oxosteroid + CO2 + NADPH
- a 3beta-hydroxysteroid-4alpha-carboxylate + NAD(+) = a 3-oxosteroid + CO2 + NADH
Rhea reactions: 4beta-methylzymosterol-4alpha-carboxylate + NADP(+) = 3-dehydro-4-methylzymosterol + CO2 + NADPH (RHEA:33447); a 3beta-hydroxysteroid-4alpha-carboxylate + NADP(+) = a 3-oxosteroid + CO2 + NADPH (RHEA:34771); a 3beta-hydroxysteroid-4alpha-carboxylate + NAD(+) = a 3-oxosteroid + CO2 + NADH (RHEA:34775)
Pathways recorded on its proteins:
- Steroid biosynthesis; zymosterol biosynthesis; zymosterol from lanosterol (9)
- Steroid metabolism; ergosterol biosynthesis (1)

Swiss-Prot proteins (9 in 9 organisms):
- Arabidopsis thaliana (Mouse-ear cress): 3BETAHSD/D3 (A9X4U2)
- Bos taurus (Bovine): NSDHL (Q3ZBE9)
- Candida albicans (strain SC5314 / ATCC MYA-2876) (Yeast): ERG26 (Q5A1B0)
- Dictyostelium discoideum (Social amoeba): nsdhl (Q54L85)
- Homo sapiens (Human): NSDHL (Q15738)
- Mus musculus (Mouse): Nsdhl (Q9R1J0)
- Rattus norvegicus (Rat): Nsdhl (Q5PPL3)
- Saccharomyces cerevisiae (strain ATCC 204508 / S288c) (Baker's yeast): ERG26 (P53199)
- Schizosaccharomyces pombe (strain 972 / ATCC 24843) (Fission yeast): erg26 (O43050)

This is EC 1.1.1.170, 3beta-hydroxysteroid-4alpha-carboxylate 3-dehydrogenase (decarboxylating).
Other names: 3beta-hydroxy-4alpha-methylcholestenecarboxylate 3-dehydrogenase (decarboxylating); 3beta-hydroxy-4beta-methylcholestenecarboxylate 3-dehydrogenase (decarboxylating); 3beta-hydroxy-4beta-methylcholestenoate dehydrogenase; sterol-4alpha-carboxylate 3-dehydrogenase (decarboxylating); sterol 4alpha-carboxylic decarboxylase
Class: Oxidoreductases (EC 1.-.-.-) > Acting on the CH-OH group of donors (EC 1.1.-.-) > With NAD(+) or NADP(+) as acceptor (EC 1.1.1.-)
Comments:
- The enzyme participates in the biosynthesis of several important sterols such as ergosterol and cholesterol.
- It is part of a three enzyme system that removes methyl groups from the C-4 position of steroid molecules.
- The first enzyme, EC 1.14.18.9, catalyzes three successive oxidations of the methyl group, resulting in a carboxyl group; the second enzyme, EC 1.1.1.170, catalyzes an oxidative decarboxylation that results in a reduction of the 3beta-hydroxy group at the C-3 carbon to an oxo group; and the last enzyme, EC 1.1.1.270, reduces the 3-oxo group back to a 3beta-hydroxyl.
- If a second methyl group remains at the C-4 position, this enzyme also catalyzes its epimerization from 4beta to 4alpha orientation, so it could serve as a substrate for a second round of demethylation. cf. EC 1.1.1.418.
